OptFlux repository model iJK849: ornithine, proline metabolism
Organism: an organism that the file does not name
2 reactions.

1. ornithine cyclodeaminase (OCD_M)
   orn → pro + Ammonia  (mitochondrion)

2. ornithine cyclodeaminase (OCD)
   orn → pro + Ammonia  (cytosol)